MNXR160329: Delta 4 desaturase (22:6(4Z,7Z,10Z,13Z,16Z,19Z)/22:6(4Z,7Z,10Z,13Z,16Z,19Z))(PC sn-2)

Reaction: Phosphatidylcholine(22:6(4Z,7Z,10Z,13Z,16Z,19Z)/22:6(4Z,7Z,10Z,13Z,16Z,19Z)) (MNXM1093808) + 2 Ferrocytochrome b5 (MNXM726614) + 2 NAD(+) (MNXM8) + 2 H2O (WATER) = Phosphatidylcholine(22:6(4Z,7Z,10Z,13Z,16Z,19Z)/22:5(7Z,10Z,13Z,16Z,19Z)) (MNXM1093822) + 2 NADH (MNXM10) + 2 Ferricytochrome b5 (MNXM726596) + O2 (MNXM735438)
Not balanced or not checked.
Compounds:
- Phosphatidylcholine(22:6(4Z,7Z,10Z,13Z,16Z,19Z)/22:6(4Z,7Z,10Z,13Z,16Z,19Z)) (MNXM1093808; biggM:pc226n3)
- Ferrocytochrome b5 (MNXM726614; biggM:focytb5)
- NAD(+) (MNXM8; chebi:57540), C21H26N7O14P2, charge -1, SMILES NC(=O)C1=CC=C[N+]([C@@H]2O[C@H](COP(=O)([O-])OP(=O)([O-])OC[C@H]3O[C@@H](N4C=NC5=C4N=CN=C5N)[C@H](O)[C@@H]3O)[C@@H](O)[C@H]2O)=C1
- H2O (WATER; mnx:WATER), H2O, charge 0, SMILES [H]O[H]
- Phosphatidylcholine(22:6(4Z,7Z,10Z,13Z,16Z,19Z)/22:5(7Z,10Z,13Z,16Z,19Z)) (MNXM1093822; biggM:pc226n3225n3)
- NADH (MNXM10; chebi:57945), C21H27N7O14P2, charge -2, SMILES NC(=O)C1=CN([C@@H]2O[C@H](COP(=O)([O-])OP(=O)([O-])OC[C@H]3O[C@@H](N4C=NC5=C4N=CN=C5N)[C@H](O)[C@@H]3O)[C@@H](O)[C@H]2O)C=CC1
- Ferricytochrome b5 (MNXM726596; biggM:ficytb5)
- O2 (MNXM735438; chebi:15379), O2, charge 0, SMILES O=O

The same reaction in each source database:
- BiGG PCD4DS_DHA_DHA_sn2_c (Delta 4 desaturase (22:6(4Z,7Z,10Z,13Z,16Z,19Z)/22:6(4Z,7Z,10Z,13Z,16Z,19Z))(PC sn-2)): 2 H2O H2O + 2 Nicotinamide adenine dinucleotide + 2 Ferrocytochrome b5 + Phosphatidylcholine(22:6(4Z,7Z,10Z,13Z,16Z,19Z)/22:6(4Z,7Z,10Z,13Z,16Z,19Z)) = 2 Nicotinamide adenine dinucleotide - reduced + O2 O2 + 2 Ferricytochrome b5 + Phosphatidylcholine(22:6(4Z,7Z,10Z,13Z,16Z,19Z)/22:5(7Z,10Z,13Z,16Z,19Z))
